Organism: Aliivibrio fischeri (strain ATCC 700601 / ES114) (Vibrio fischeri)

Sub-pathway: N(2)-formyl-N(1)-(5-phospho-D-ribosyl)glycinamide from N(1)-(5-phospho-D-ribosyl)glycinamide (formate route)
Step 1 of 1: Formate-dependent phosphoribosylglycinamide formyltransferase, gene purT (VF_1487), UniProt Q5E4R4, EC 6.3.1.21
  N(1)-(5-phospho-beta-D-ribosyl)glycinamide + formate + ATP => N(2)-formyl-N(1)-(5-phospho-beta-D-ribosyl)glycinamide + ADP + phosphate + H(+) [RHEA:24829]
  Evidence for the pathway: by sequence model

Sub-pathway: 5-amino-1-(5-phospho-D-ribosyl)imidazole from N(2)-formyl-N(1)-(5-phospho-D-ribosyl)glycinamide
Step 1 of 2: Phosphoribosylformylglycinamidine synthase, gene purL (VF_0652), UniProt Q5E749, EC 6.3.5.3
  N(2)-formyl-N(1)-(5-phospho-beta-D-ribosyl)glycinamide + L-glutamine + ATP + H2O = 2-formamido-N(1)-(5-O-phospho-beta-D-ribosyl)acetamidine + L-glutamate + ADP + phosphate + H(+) [RHEA:17129]
  Location: Cytoplasm
  Evidence for the pathway: by sequence model
Step 2 of 2: Phosphoribosylformylglycinamidine cyclo-ligase, gene purM (VF_1928), UniProt Q5E3H3, EC 6.3.3.1
  2-formamido-N(1)-(5-O-phospho-beta-D-ribosyl)acetamidine + ATP = 5-amino-1-(5-phospho-beta-D-ribosyl)imidazole + ADP + phosphate + H(+) [RHEA:23032]
  Location: Cytoplasm
  Evidence for the pathway: by sequence model

Sub-pathway: 5-amino-1-(5-phospho-D-ribosyl)imidazole-4-carboxylate from 5-amino-1-(5-phospho-D-ribosyl)imidazole (N5-CAIR route)
Step 1 of 2: N5-carboxyaminoimidazole ribonucleotide synthase, gene purK (VF_2538), UniProt Q5E1R3, EC 6.3.4.18
  5-amino-1-(5-phospho-beta-D-ribosyl)imidazole + hydrogencarbonate + ATP = 5-carboxyamino-1-(5-phospho-D-ribosyl)imidazole + ADP + phosphate + 2 H(+) [RHEA:19317]
  Function: Catalyzes the ATP-dependent conversion of 5-aminoimidazole ribonucleotide (AIR) and HCO(3)(-) to N5-carboxyaminoimidazole ribonucleotide (N5-CAIR).
  Evidence for the pathway: by sequence model
Step 2 of 2: N5-carboxyaminoimidazole ribonucleotide mutase, gene purE (VF_2537), UniProt Q5E1R4, EC 5.4.99.18
  5-carboxyamino-1-(5-phospho-D-ribosyl)imidazole + H(+) = 5-amino-1-(5-phospho-D-ribosyl)imidazole-4-carboxylate [RHEA:13193]
  Evidence for the pathway: by sequence model

Sub-pathway: 5-amino-1-(5-phospho-D-ribosyl)imidazole-4-carboxamide from 5-amino-1-(5-phospho-D-ribosyl)imidazole-4-carboxylate
Step 1 of 2: Phosphoribosylaminoimidazole-succinocarboxamide synthase, gene purC (VF_1498), UniProt Q5E4Q3, EC 6.3.2.6
  5-amino-1-(5-phospho-D-ribosyl)imidazole-4-carboxylate + L-aspartate + ATP = (2S)-2-[5-amino-1-(5-phospho-beta-D-ribosyl)imidazole-4-carboxamido]succinate + ADP + phosphate + 2 H(+) [RHEA:22628]
  Evidence for the pathway: by sequence model

Sub-pathway: 5-formamido-1-(5-phospho-D-ribosyl)imidazole-4-carboxamide from 5-amino-1-(5-phospho-D-ribosyl)imidazole-4-carboxamide (10-formyl THF route)
Step 1 of 1: Bifunctional purine biosynthesis protein PurH, gene purH (VF_2394), UniProt Q5E257, EC 2.1.2.3, 3.5.4.10
  (6R)-10-formyltetrahydrofolate + 5-amino-1-(5-phospho-beta-D-ribosyl)imidazole-4-carboxamide = 5-formamido-1-(5-phospho-D-ribosyl)imidazole-4-carboxamide + (6S)-5,6,7,8-tetrahydrofolate [RHEA:22192]
  IMP + H2O = 5-formamido-1-(5-phospho-D-ribosyl)imidazole-4-carboxamide [RHEA:18445]
  Evidence for the pathway: by sequence model

Sub-pathway: IMP from 5-formamido-1-(5-phospho-D-ribosyl)imidazole-4-carboxamide
Step 1 of 1: Bifunctional purine biosynthesis protein PurH, gene purH (VF_2394), UniProt Q5E257, EC 2.1.2.3, 3.5.4.10
  (6R)-10-formyltetrahydrofolate + 5-amino-1-(5-phospho-beta-D-ribosyl)imidazole-4-carboxamide = 5-formamido-1-(5-phospho-D-ribosyl)imidazole-4-carboxamide + (6S)-5,6,7,8-tetrahydrofolate [RHEA:22192]
  IMP + H2O = 5-formamido-1-(5-phospho-D-ribosyl)imidazole-4-carboxamide [RHEA:18445]
  Evidence for the pathway: by sequence model

Pathway: IMP biosynthesis via de novo pathway (purine metabolism) in Aliivibrio fischeri (strain ATCC 700601 / ES114) (Vibrio fischeri).
